Reaction: undecaprenyl-diphosphate phosphohydrolase
KEGG reaction R05627

Equation
di-trans,poly-cis-Undecaprenyl diphosphate + H2O <=> di-trans,poly-cis-Undecaprenyl phosphate + Orthophosphate

Compounds
H2O (C00001, H2O)
Orthophosphate (C00009, H3PO4)
di-trans,poly-cis-Undecaprenyl diphosphate (C04574, C55H92O7P2)
di-trans,poly-cis-Undecaprenyl phosphate (C17556, C55H91O4P)

Substrate-product pairs
di-trans,poly-cis-Undecaprenyl diphosphate / di-trans,poly-cis-Undecaprenyl phosphate (RC00002)

Pathways
Peptidoglycan biosynthesis (map00550)
Teichoic acid biosynthesis (map00552)

Enzymes
undecaprenyl-diphosphate phosphatase (EC 3.6.1.27)

Orthologs
undecaprenyl-diphosphatase (bacA, K06153): E. coli bacA
undecaprenyl-diphosphatase (bcrC, K19302): E. coli ybjG

Cross-references
RHEA: 28097
